Reaction: (6R)-5,10-Methylene-5,6,7,8-tetrahydropteroyl-diglutamate (MNXM165304) + ATP (MNXM3) + L-glutamate (MNXM741173) = (6R)-5,10-Methylene-5,6,7,8-tetrahydropteroyl-triglutamate (MNXM165305) + ADP (MNXM40333) + phosphate (MNXM9)
Not balanced or not checked.

The same reaction in each source database:
- SABIO-RK: ATP + L-Glutamate + (6R)-5,10-Methylene-5,6,7,8-tetrahydropteroyl-diglutamate = ADP + Phosphate + (6R)-5,10-Methylene-5,6,7,8-tetrahydropteroyl-triglutamate

Names: tetrahydrofolate synthase
EC numbers: 6.3.2.17 (tetrahydrofolate synthase)
Source identifiers: SABIO-RK 12302
MetaNetX MNXR131208
